Enzyme: indole-3-acetate monooxygenase
EC 1.14.13.235
Class: Oxidoreductases > Acting on paired donors, with incorporation or reduction of molecular oxygen > With NADH or NADPH as one donor, and incorporation of one atom of oxygen into the other donor
Systematic name: (indol-3-yl)acetate,NADH:oxygen oxidoreductase (2-hydroxylating)
Also called: iacA (gene name)

[Reaction]
(indol-3-yl)acetate + NADH + H+ + O2 = (2-hydroxy-1H-indol-3-yl)acetate + NAD+ + H2O

[Reactions in KEGG]
Indole-3-acetate + NADH + H+ + Oxygen <=> (2-Hydroxy-1H-indol-3-yl)acetate + NAD+ + H2O (R11730)

[Substrates]
(indol-3-yl)acetate; NADH; H+; O2

[Products]
(2-hydroxy-1H-indol-3-yl)acetate; NAD+; H2O

[Comment]
The enzyme, characterized from Pseudomonas putida strains, catalyses the first step in a pathway for degradation of the plant hormone indole-3-acetate. When acting on indole, the enzyme forms indoxyl, which reacts spontaneously with oxygen to form the blue dye indigo.

[Orthologs]
indole-3-acetate monooxygenase (iacA, K22027)

[History]
EC 1.14.13.235 created 2017

[References]
Leveau JH and Lindow SE. Utilization of the plant hormone indole-3-acetic acid for growth by Pseudomonas putida strain 1290. Appl Environ Microbiol 71:2365-71 (2005) PMID:15870323
Scott JC et al. Functional characterization of the bacterial iac genes for degradation of the plant hormone indole-3-acetic acid. J Chem Ecol 39:942-51 (2013) PMID:23881445
